Curated chemical-gene interactions, Comparative Toxicogenomics Database (part 2 of 2)
Organism: Homo sapiens

- NRIP3 protein affects the susceptibility to the compound (PMID 16217747)
- NSMAF protein affects the susceptibility to the compound (PMID 16217747)
- NUDT4 protein affects the susceptibility to the compound (PMID 16217747)
- OBI1 protein affects the susceptibility to the compound (PMID 16217747)
- OPTN protein affects the susceptibility to the compound (PMID 16217747)
- [N-(oxo-5,6-dihydrophenanthridin-2-yl)-N,N-dimethylacetamide hydrochloride co-treated with the compound] results in increased cleavage of PARP1 protein (PMID 25667043)
- N-(oxo-5,6-dihydrophenanthridin-2-yl)-N,N-dimethylacetamide hydrochloride inhibits the reaction [the compound promotes the reaction [TP53 protein binds to PARP1 protein modified form]] (PMID 25667043)
- N-(oxo-5,6-dihydrophenanthridin-2-yl)-N,N-dimethylacetamide hydrochloride inhibits the reaction [the compound results in increased ADP-ribosylation of and results in increased degradation of PARP1 protein] (PMID 23376119)
- N-(oxo-5,6-dihydrophenanthridin-2-yl)-N,N-dimethylacetamide hydrochloride promotes the reaction [the compound results in increased cleavage of PARP1 protein] (PMID 25667043)
- the compound promotes the reaction [TP53 protein binds to PARP1 protein modified form] (PMID 25667043)
- the compound results in increased ADP-ribosylation of and results in increased degradation of and results in increased cleavage of PARP1 protein (PMID 23376119)
- TP53 protein promotes the reaction [[N-(oxo-5,6-dihydrophenanthridin-2-yl)-N,N-dimethylacetamide hydrochloride co-treated with the compound] results in increased cleavage of PARP1 protein] (PMID 25667043)
- [TP63 protein alternative form co-treated with TP53 protein] promotes the reaction [[N-(oxo-5,6-dihydrophenanthridin-2-yl)-N,N-dimethylacetamide hydrochloride co-treated with the compound] results in increased cleavage of PARP1 protein] (PMID 25667043)
- TP63 protein alternative form promotes the reaction [[N-(oxo-5,6-dihydrophenanthridin-2-yl)-N,N-dimethylacetamide hydrochloride co-treated with the compound] results in increased cleavage of PARP1 protein] (PMID 25667043)
- PDE8A protein affects the susceptibility to the compound (PMID 16217747)
- PDGFC protein affects the susceptibility to the compound (PMID 16217747)
- PIN4 protein affects the susceptibility to the compound (PMID 16217747)
- PLOD2 protein affects the susceptibility to the compound (PMID 16217747)
- PNMA8A protein affects the susceptibility to the compound (PMID 16217747)
- POSTN mRNA results in decreased susceptibility to the compound (PMID 25199881)
- PTPRK protein affects the susceptibility to the compound (PMID 16217747)
- PTX3 protein affects the susceptibility to the compound (PMID 16217747)
- QKI protein affects the susceptibility to the compound (PMID 16217747)
- RAB13 protein affects the susceptibility to the compound (PMID 16217747)
- RAB20 protein affects the susceptibility to the compound (PMID 16217747)
- RAB29 protein affects the susceptibility to the compound (PMID 16217747)
- RAI14 protein affects the susceptibility to the compound (PMID 16217747)
- RANBP1 protein affects the susceptibility to the compound (PMID 16217747)
- RDX protein affects the susceptibility to the compound (PMID 16217747)
- RFTN1 protein affects the susceptibility to the compound (PMID 16217747)
- RGS20 protein affects the susceptibility to the compound (PMID 16217747)
- RIPK2 protein affects the susceptibility to the compound (PMID 16217747)
- RPA1 protein affects the susceptibility to the compound (PMID 16217747)
- SAP18 protein affects the susceptibility to the compound (PMID 16217747)
- SAR1A protein affects the susceptibility to the compound (PMID 16217747)
- SATB1 protein affects the susceptibility to the compound (PMID 16217747)
- SCD protein affects the susceptibility to the compound (PMID 16217747)
- SCRN1 protein affects the susceptibility to the compound (PMID 16217747)
- SEC14L1 protein affects the susceptibility to the compound (PMID 16217747)
- SERPINB1 protein affects the susceptibility to the compound (PMID 16217747)
- SERPINB2 protein affects the susceptibility to the compound (PMID 16217747)
- SERPINE1 protein affects the susceptibility to the compound (PMID 16217747)
- SFRP1 protein affects the susceptibility to the compound (PMID 16217747)
- SKP2 protein affects the susceptibility to the compound (PMID 16217747)
- SLC35G2 protein affects the susceptibility to the compound (PMID 16217747)
- SLC38A6 protein affects the susceptibility to the compound (PMID 16217747)
- SLC39A8 protein affects the susceptibility to the compound (PMID 16217747)
- SMARCA4 protein affects the susceptibility to the compound (PMID 16217747)
- SNAPC1 protein affects the susceptibility to the compound (PMID 16217747)
- SNRPA1 protein affects the susceptibility to the compound (PMID 16217747)
- SORL1 protein affects the susceptibility to the compound (PMID 16217747)
- SPAG9 protein affects the susceptibility to the compound (PMID 16217747)
- SPP1 protein affects the susceptibility to the compound (PMID 16217747)
- SRD5A1 protein affects the susceptibility to the compound (PMID 16217747)
- SRGN protein affects the susceptibility to the compound (PMID 16217747)
- SRI protein affects the susceptibility to the compound (PMID 16217747)
- ST7 protein affects the susceptibility to the compound (PMID 16217747)
- STC1 protein affects the susceptibility to the compound (PMID 16217747)
- TBC1D4 protein affects the susceptibility to the compound (PMID 16217747)
- TCF3 protein affects the susceptibility to the compound (PMID 16217747)
- TCF7L2 protein affects the susceptibility to the compound (PMID 16217747)
- TFPI protein affects the susceptibility to the compound (PMID 16217747)
- TFPI2 protein affects the susceptibility to the compound (PMID 16217747)
- TGFBI mRNA results in decreased susceptibility to the compound (PMID 25199881)
- TGM2 protein affects the susceptibility to the compound (PMID 16217747)
- TIA1 protein affects the susceptibility to the compound (PMID 16217747)
- TMC6 protein affects the susceptibility to the compound (PMID 16217747)
- TMEM80 protein affects the susceptibility to the compound (PMID 16217747)
- TMEM97 protein affects the susceptibility to the compound (PMID 16217747)
- TNFAIP8 protein affects the susceptibility to the compound (PMID 16217747)
- TNFRSF6B protein affects the susceptibility to the compound (PMID 16217747)
- [N-(oxo-5,6-dihydrophenanthridin-2-yl)-N,N-dimethylacetamide hydrochloride co-treated with the compound] results in increased expression of TP53 protein (PMID 23376119)
- [N-(oxo-5,6-dihydrophenanthridin-2-yl)-N,N-dimethylacetamide hydrochloride co-treated with the compound] results in increased phosphorylation of TP53 protein (PMID 25667043)
- TP53 protein promotes the reaction [[N-(oxo-5,6-dihydrophenanthridin-2-yl)-N,N-dimethylacetamide hydrochloride co-treated with the compound] results in decreased expression of TP63 protein alternative form] (PMID 25667043)
- [N-(oxo-5,6-dihydrophenanthridin-2-yl)-N,N-dimethylacetamide hydrochloride co-treated with the compound] results in decreased expression of TP63 protein alternative form (PMID 25667043)
- [N-(oxo-5,6-dihydrophenanthridin-2-yl)-N,N-dimethylacetamide hydrochloride co-treated with the compound] results in increased expression of TP63 protein (PMID 23376119)
- [N-(oxo-5,6-dihydrophenanthridin-2-yl)-N,N-dimethylacetamide hydrochloride co-treated with the compound] results in increased expression of TP63 protein alternative form (PMID 23376119)
- TPK1 protein affects the susceptibility to the compound (PMID 16217747)
- TPM1 protein affects the susceptibility to the compound (PMID 16217747)
- TREX1 affects the susceptibility to the compound (PMID 23578789)
- TRIM2 protein affects the susceptibility to the compound (PMID 16217747)
- TRPC1 protein affects the susceptibility to the compound (PMID 16217747)
- TSPAN13 protein affects the susceptibility to the compound (PMID 16217747)
- TSPAN8 protein affects the susceptibility to the compound (PMID 16217747)
- TST protein affects the susceptibility to the compound (PMID 16217747)
- TUBB6 protein affects the susceptibility to the compound (PMID 16217747)
- TUBGCP3 protein affects the susceptibility to the compound (PMID 16217747)
- TXNIP protein affects the susceptibility to the compound (PMID 16217747)
- UBA1 protein affects the susceptibility to the compound (PMID 16217747)
- UBE2I protein affects the susceptibility to the compound (PMID 16217747)
- UCHL1 protein affects the susceptibility to the compound (PMID 16217747)
- ULK2 protein affects the susceptibility to the compound (PMID 16217747)
- UNG protein affects the susceptibility to the compound (PMID 16217747)
- URI1 protein affects the susceptibility to the compound (PMID 16217747)
- VCAN protein affects the susceptibility to the compound (PMID 16217747)
- the compound inhibits the reaction [Cisplatin results in increased expression of VEGFA mRNA] (PMID 20935474)
- VIM protein affects the susceptibility to the compound (PMID 16217747)
- VIT mRNA results in increased susceptibility to the compound (PMID 25199881)
- WEE1 protein affects the susceptibility to the compound (PMID 16217747)
- benzyloxycarbonylleucyl-leucyl-leucine aldehyde inhibits the reaction [[pifithrin co-treated with the compound] results in increased degradation of XIAP protein] (PMID 19812371)
- [the compound co-treated with pifithrin] results in increased degradation of XIAP protein (PMID 19812371)
- XIST protein affects the susceptibility to the compound (PMID 16217747)
- ZBED5 protein affects the susceptibility to the compound (PMID 16217747)
- ZEB1 protein affects the susceptibility to the compound (PMID 16217747)
- ZNF710 protein affects the susceptibility to the compound (PMID 16217747)

Effects on cell and tissue processes:
- chrysin inhibits the reaction [the compound results in increased apoptotic DNA fragmentation], in Caco-2 Cells (PMID 20457140)
- the compound results in increased apoptotic DNA fragmentation, in Ovary, Cell Line, Tumor (PMID 11360641)
- the compound results in increased apoptotic DNA fragmentation, in Caco-2 Cells (PMID 20457140)
- acetyl-aspartyl-glutamyl-valyl-aspartal inhibits the reaction [the compound results in increased apoptotic process], in Caco-2 Cells (PMID 20457140)
- Amlodipine promotes the reaction [the compound results in increased apoptotic process], in HL-60 Cells (PMID 16516327, 16684125)
- Amlodipine promotes the reaction [the compound results in increased apoptotic process], in K562 Cells (PMID 16516327, 16684125)
- BIRC5 protein inhibits the reaction [the compound results in increased apoptotic process], in Neuroglia, Cell Line, Tumor (PMID 19812371)
- Caffeine inhibits the reaction [the compound results in increased apoptotic process], in HL-60 Cells (PMID 8402636)
- chrysin inhibits the reaction [the compound results in increased apoptotic process], in Caco-2 Cells (PMID 20457140)
- [ethyl 2-amino-6-bromo-4-(1-cyano-2-ethoxy-2-oxoethyl)-4H-chromene-3-carboxylate results in increased susceptibility to the compound] which results in increased apoptotic process, in Kidney, Tumor Cells, Cultured (PMID 20208132)
- pifithrin promotes the reaction [the compound results in increased apoptotic process], in Neuroglia, Cell Line, Tumor (PMID 19812371)
- the compound results in increased apoptotic process, in Mesenchymal Stem Cells, Cells, Cultured (PMID 20723315)
- the compound results in increased apoptotic process, in K562 Cells (PMID 16516327, 16684125)
- the compound results in increased apoptotic process, in HL-60 Cells (PMID 16516327, 16684125, 8402636)
- the compound results in increased apoptotic process, in Mammary Glands, Human, Cell Line, Tumor (PMID 15108350)
- the compound results in increased apoptotic process, in Ovary, Cell Line, Tumor (PMID 11360641)
- the compound results in increased apoptotic process, in Neuroglia, Cell Line, Tumor (PMID 19812371)
- the compound results in increased apoptotic process, in Kidney, Tumor Cells, Cultured (PMID 20208132)
- the compound results in increased apoptotic process, in Caco-2 Cells (PMID 20457140)
- the compound results in increased apoptotic process, in Lung, Cell Line, Tumor (PMID 24549232)
- TP53 inhibits the reaction [the compound results in increased apoptotic process], in Neuroglia, Cell Line, Tumor (PMID 19812371)
- Vorinostat promotes the reaction [the compound results in increased apoptotic process], in Mammary Glands, Human, Cell Line, Tumor (PMID 15108350)
- XIAP protein inhibits the reaction [the compound results in increased apoptotic process], in Neuroglia, Cell Line, Tumor (PMID 19812371)
- the compound metabolite affects ATP biosynthetic process, in HCT116 Cells (PMID 35435491)
- Caffeine inhibits the reaction [the compound affects cell cycle], in HL-60 Cells (PMID 8402636)
- the compound affects cell cycle, in HL-60 Cells (PMID 8402636)
- [ABT-737 results in increased susceptibility to the compound] which results in increased cell death, in Lymphocytes, Tumor Cells, Cultured (PMID 20038611)
- the compound promotes the reaction [Cisplatin results in increased cell death], in Ovary, Cell Line, Tumor (PMID 20935474)
- the compound results in increased cell death, in Mammary Glands, Human, Cell Line, Tumor (PMID 16273129)
- the compound results in increased cell death, in Cerebrum, Cell Line, Tumor (PMID 11307620)
- the compound results in increased cell death, in Thorax, Cell Line, Tumor (PMID 24518598)
- the compound results in increased cell death, in Lung, Cell Line, Tumor (PMID 24518598)
- the compound results in increased cell death, in Larynx, Cell Line, Tumor (PMID 24518598)
- [1-(propoxymethyl)maleimide co-treated with the compound] results in decreased cell population proliferation, in Bone and Bones, Cell Line, Tumor (PMID 21220316)
- olomoucine promotes the reaction [the compound affects cell population proliferation], in Lung, Cell Line, Tumor (PMID 24549232)
- Roscovitine promotes the reaction [the compound affects cell population proliferation], in Lung, Cell Line, Tumor (PMID 24549232)
- the compound affects cell population proliferation, in Lung, Cell Line, Tumor (PMID 24549232)
- the compound results in decreased cell population proliferation, in Mesenchymal Stem Cells, Cells, Cultured (PMID 20723315)
- the compound results in decreased cell population proliferation, in Ovary, Cell Line, Tumor (PMID 11360641)
- the compound results in decreased cell population proliferation, in Coronary Vessels, Muscle, Smooth, Vascular, Cells, Cultured (PMID 11137716)
- the compound results in decreased cell population proliferation, in Connective Tissue, Cell Line, Tumor (PMID 15923621)
- the compound results in decreased cell population proliferation, in Lung, Cell Line, Tumor (PMID 21341674, 26683772)
- the compound inhibits the reaction [arsenite results in increased cellular metabolic process], in Bronchi, Epithelial Cells, Cell Line, Transformed (PMID 22447124)
- [1-(propoxymethyl)maleimide co-treated with the compound] results in decreased DNA catabolic process, in Bone and Bones, Cell Line, Tumor (PMID 21220316)
- [the compound affects mitotic cell cycle process] which results in decreased G0 to G1 transition, in Pancreas, Cell Line, Tumor (PMID 32070777)
- [the compound affects mitotic cell cycle process] which results in increased G2/M transition of mitotic cell cycle, in Pancreas, Cell Line, Tumor (PMID 32070777)
- the compound results in increased membrane lipid catabolic process, in Mammary Glands, Human, Cell Line, Tumor (PMID 16273129)
- the compound results in decreased mitotic cell cycle, in Mammary Glands, Human, Cell Line, Tumor (PMID 12698201)
- the compound affects mitotic cell cycle process, in Pancreas, Cell Line, Tumor (PMID 32070777)
- [the compound affects mitotic cell cycle process] which results in increased mitotic S phase, in Pancreas, Cell Line, Tumor (PMID 32070777)
- the compound results in increased monoatomic ion transport, in K562 Cells (PMID 16516327)
- the compound results in increased monoatomic ion transport, in HL-60 Cells (PMID 16516327)
- the compound results in increased negative regulation of cell population proliferation, in MCF-7 Cells (PMID 23376119)
- N-(oxo-5,6-dihydrophenanthridin-2-yl)-N,N-dimethylacetamide hydrochloride promotes the reaction [the compound results in increased negative regulation of G2/M transition of mitotic cell cycle], in MCF-7 Cells (PMID 23376119)
- the compound promotes the reaction [N-(oxo-5,6-dihydrophenanthridin-2-yl)-N,N-dimethylacetamide hydrochloride results in increased negative regulation of G2/M transition of mitotic cell cycle], in MCF-7 Cells (PMID 23376119)
- the compound results in increased negative regulation of G2/M transition of mitotic cell cycle, in MCF-7 Cells (PMID 23376119)
- the compound results in increased negative regulation of mitotic cell cycle, in Lung, Cell Line, Tumor (PMID 24549232)
- [N-(oxo-5,6-dihydrophenanthridin-2-yl)-N,N-dimethylacetamide hydrochloride co-treated with the compound] results in increased positive regulation of apoptotic process, in MCF-7 Cells (PMID 23376119)
- ABCG2 protein inhibits the reaction [the compound results in increased positive regulation of cell death], in Colon, Cell Line, Tumor (PMID 18829547)
- the compound results in increased positive regulation of cell death, in Colon, Cell Line, Tumor (PMID 18829547, 19232821)
- [Cisplatin results in decreased response to antineoplastic agent] inhibits the reaction [the compound results in decreased positive regulation of cell population proliferation], in Lung, Cell Line, Tumor (PMID 24345465)
- sanguinarine promotes the reaction [the compound results in decreased positive regulation of cell population proliferation], in Lung, Cell Line, Tumor (PMID 24345465)
- the compound results in decreased positive regulation of cell population proliferation, in Lung, Cell Line, Tumor (PMID 24345465)
- N-(oxo-5,6-dihydrophenanthridin-2-yl)-N,N-dimethylacetamide hydrochloride inhibits the reaction [the compound results in increased protein poly-ADP-ribosylation], in MCF-7 Cells (PMID 23376119)
- N-(oxo-5,6-dihydrophenanthridin-2-yl)-N,N-dimethylacetamide hydrochloride inhibits the reaction [the compound results in increased protein poly-ADP-ribosylation], in Mouth Mucosa, Cell Line, Tumor (PMID 23376119)
- the compound results in increased protein poly-ADP-ribosylation, in MCF-7 Cells (PMID 23376119, 25667043)
- the compound results in increased protein poly-ADP-ribosylation, in Mouth Mucosa, Cell Line, Tumor (PMID 23376119)
- [the compound results in increased protein poly-ADP-ribosylation] which results in increased ADP-ribosylation of PARP1 protein, in MCF-7 Cells (PMID 25667043)
- [2-aminoadamantane analog results in increased response to antineoplastic agent] which results in increased susceptibility to the compound, in HCT116 Cells (PMID 29248742)
- [2-aminoadamantane analog results in increased response to antineoplastic agent] which results in increased susceptibility to the compound, in Lung, Cell Line, Tumor (PMID 29248742)
- [citronellal analog results in increased response to antineoplastic agent] which results in increased susceptibility to the compound, in HCT116 Cells (PMID 29248742)
- [citronellal analog results in increased response to antineoplastic agent] which results in increased susceptibility to the compound, in Lung, Cell Line, Tumor (PMID 29248742)
- [Lapatinib results in increased response to antineoplastic agent] which results in increased susceptibility to the compound, in Colon, Cell Line, Tumor (PMID 18829547)
- [N-(oxo-5,6-dihydrophenanthridin-2-yl)-N,N-dimethylacetamide hydrochloride results in increased response to antineoplastic agent] which results in increased susceptibility to the compound, in MCF-7 Cells (PMID 23376119)
- the compound results in increased response to oxidative stress, in Mammary Glands, Human, Cell Line, Tumor (PMID 16273129)

Compound: Topotecan (MeSH D019772)
